OptFlux repository model iMH805_775: Transport, Extracellular (part 1 of 2)
Organism: Saccharomyces cerevisiae
310 reactions.

1. 2-methylbutyl transport (extracellular) (14)
   2-methylbutyl acetate [cytoplasm] <-> 2-methylbutyl acetate [extracellular]
   Evidence: PMID 10653746

2. 2-Methylbutanal transport (extracellular) (15)
   2-methylbutyraldehyde [cytoplasm] <-> 2-methylbutyraldehyde [extracellular]

3. 2-methyl-1-butanol transport (extracellular) (17)
   2-methyl-1-butanol [cytoplasm] <-> 2-methyl-1-butanol [extracellular]

4. 2-methylpropanal transport (extracellular) (19)
   2-methylpropanal [cytoplasm] <-> 2-methylpropanal [extracellular]

5. 2-phenylethanol transport (23)
   2-phenylethanol [extracellular] <-> 2-phenylethanol [cytoplasm]

6. 2-Isopropylmalate transport, diffusion (29)
   3-Carboxy-3-hydroxy-4-methylpentanoate [cytoplasm] <-> 3-Carboxy-3-hydroxy-4-methylpentanoate [extracellular]

7. 3-methylbutanal transport (extracellular) (38)
   3-Methylbutanal [cytoplasm] <-> 3-Methylbutanal [extracellular]

8. 3mop trasport (43)
   (S)-3-Methyl-2-oxopentanoate [extracellular] <-> (S)-3-Methyl-2-oxopentanoate [cytoplasm]

9. 4-Aminobenzoate mitochondrial transport via diffusion (49)
   4-Aminobenzoate [cytoplasm] <-> 4-Aminobenzoate [extracellular]

10. 5-Aminolevulinate transport in via proton symport (60)
   5-Amino-4-oxopentanoate [extracellular] + H+ [extracellular] <-> 5-Amino-4-oxopentanoate [cytoplasm] + H+ [cytoplasm]

11. 8-Amino-7-oxononanoate transport via proton symport (63)
   8-Amino-7-oxononanoate [extracellular] + H+ [extracellular] <-> 8-Amino-7-oxononanoate [cytoplasm] + H+ [cytoplasm]
   Evidence: PMID 10333520

12. L-arabinitol transport via passive diffusion (70)
   L-Arabinitol [extracellular] <-> L-Arabinitol [cytoplasm]

13. 4-aminobutyrate transport in via proton symport (72)
   4-Aminobutanoate [extracellular] + H+ [extracellular] <-> 4-Aminobutanoate [cytoplasm] + H+ [cytoplasm]

14. 4-aminobutyrate transport in via proton symport (1330)
   4-Aminobutanoate [extracellular] + H+ [extracellular] <-> 4-Aminobutanoate [cytoplasm] + H+ [cytoplasm]

15. acetaldehyde transport (82)
   Acetaldehyde [extracellular] <-> Acetaldehyde [cytoplasm]

16. acetic ester transport (extracellular) (87)
   Acetic ester [cytoplasm] <-> Acetic ester [extracellular]
   Evidence: PMID 10653746

17. acetate transport via proton symport (119)
   Acetate [extracellular] + H+ [extracellular] <-> Acetate [cytoplasm] + H+ [cytoplasm]

18. acetate transporter (122)
   Acetate [extracellular] <-> Acetate [cytoplasm]
   Evidence: PMID 14968426

19. adenine transport in via proton symport (127)
   Adenine [extracellular] + H+ [extracellular] <-> Adenine [cytoplasm] + H+ [cytoplasm]

20. adenine transport in via proton symport (1337)
   Adenine [extracellular] + H+ [extracellular] <-> Adenine [cytoplasm] + H+ [cytoplasm]

21. adenine transport in via proton symport (1338)
   Adenine [extracellular] + H+ [extracellular] <-> Adenine [cytoplasm] + H+ [cytoplasm]

22. adenine transport in via proton symport (1339)
   Adenine [extracellular] + H+ [extracellular] <-> Adenine [cytoplasm] + H+ [cytoplasm]

23. adenosine transport in via proton symport (139)
   Adenosine [extracellular] + H+ [extracellular] <-> Adenosine [cytoplasm] + H+ [cytoplasm]
   Evidence: PMID 10827169

24. L-alanine transport via proton symport (165)
   L-Alanine [extracellular] + H+ [extracellular] <-> L-Alanine [cytoplasm] + H+ [cytoplasm]

25. L-alanine transport via proton symport (1341)
   L-Alanine [extracellular] + H+ [extracellular] <-> L-Alanine [cytoplasm] + H+ [cytoplasm]

26. L-alanine transport via proton symport (1342)
   L-Alanine [extracellular] + H+ [extracellular] <-> L-Alanine [cytoplasm] + H+ [cytoplasm]

27. L-alanine transport via proton symport (1343)
   L-Alanine [extracellular] + H+ [extracellular] <-> L-Alanine [cytoplasm] + H+ [cytoplasm]

28. L-alanine transport via proton symport (1344)
   L-Alanine [extracellular] + H+ [extracellular] <-> L-Alanine [cytoplasm] + H+ [cytoplasm]

29. allantoin uniport (196)
   Allantoin [extracellular] <-> Allantoin [cytoplasm]

30. allantoate uniport (197)
   Allantoate [extracellular] <-> Allantoate [cytoplasm]

31. S-adenosyl-L-methionine transport in via proton symport (200)
   S-Adenosyl-L-methionine [extracellular] + H+ [extracellular] <-> S-Adenosyl-L-methionine [cytoplasm] + H+ [cytoplasm]

32. D-arabinose transport (213)
   D-Arabinose [extracellular] <-> D-Arabinose [cytoplasm]

33. L-arabinoase extracellular transport (214)
   L-Arabinose [extracellular] <-> L-Arabinose [cytoplasm]

34. L-arganine transport via proton symport (225)
   L-Arginine [extracellular] + H+ [extracellular] <-> L-Arginine [cytoplasm] + H+ [cytoplasm]

35. L-arganine transport via proton symport (1378)
   L-Arginine [extracellular] + H+ [extracellular] <-> L-Arginine [cytoplasm] + H+ [cytoplasm]

36. L-arganine transport via proton symport (1379)
   L-Arginine [extracellular] + H+ [extracellular] <-> L-Arginine [cytoplasm] + H+ [cytoplasm]

37. L-asparagine transport via proton symport (235)
   L-Asparagine [extracellular] + H+ [extracellular] <-> L-Asparagine [cytoplasm] + H+ [cytoplasm]

38. L-asparagine transport via proton symport (1384)
   L-Asparagine [extracellular] + H+ [extracellular] <-> L-Asparagine [cytoplasm] + H+ [cytoplasm]

39. L-asparagine transport via proton symport (1385)
   L-Asparagine [extracellular] + H+ [extracellular] <-> L-Asparagine [cytoplasm] + H+ [cytoplasm]

40. L-asparagine transport via proton symport (1386)
   L-Asparagine [extracellular] + H+ [extracellular] <-> L-Asparagine [cytoplasm] + H+ [cytoplasm]

41. L-aspartate transport via proton symport (250)
   L-Aspartate [extracellular] + H+ [extracellular] <-> L-Aspartate [cytoplasm] + H+ [cytoplasm]

42. L-aspartate transport via proton symport (1388)
   L-Aspartate [extracellular] + H+ [extracellular] <-> L-Aspartate [cytoplasm] + H+ [cytoplasm]

43. L-aspartate transport via proton symport (1389)
   L-Aspartate [extracellular] + H+ [extracellular] <-> L-Aspartate [cytoplasm] + H+ [cytoplasm]

44. ATPase, cytosolic (261), EC 3.6.3.6
   ATP [cytoplasm] + H2O [cytoplasm] <-> ADP [cytoplasm] + Phosphate [cytoplasm] + H+ [extracellular]

45. (R,R)-butanediol transport (270)
   (R,R)-2,3-Butanediol [cytoplasm] <-> (R,R)-2,3-Butanediol [extracellular]
   Evidence: PMID 10938079

46. Biotin uptake (271)
   Biotin [extracellular] + H+ [extracellular] <-> Biotin [cytoplasm] + H+ [cytoplasm]

47. choline transport via proton symport (316)
   Choline [extracellular] + H+ [extracellular] <-> Choline [cytoplasm] + H+ [cytoplasm]

48. citrate transport via symport (323)
   Citrate [extracellular] + H+ [extracellular] <-> Citrate [cytoplasm] + H+ [cytoplasm]

49. CO2 transporter via diffusion (330)
   CO2 [extracellular] <-> CO2 [cytoplasm]

50. L-carnitine transport (343)
   L-Carnitine [extracellular] <-> L-Carnitine [cytoplasm]

51. cytosine transport in via proton symport (350)
   Cytosine [extracellular] + H+ [extracellular] <-> Cytosine [cytoplasm] + H+ [cytoplasm]

52. cytosine transport in via proton symport (1416)
   Cytosine [extracellular] + H+ [extracellular] <-> Cytosine [cytoplasm] + H+ [cytoplasm]

53. cytosine transport in via proton symport (1417)
   Cytosine [extracellular] + H+ [extracellular] <-> Cytosine [cytoplasm] + H+ [cytoplasm]

54. cytosine transport in via proton symport (1418)
   Cytosine [extracellular] + H+ [extracellular] <-> Cytosine [cytoplasm] + H+ [cytoplasm]

55. L-cysteine transport via proton symport (364)
   L-Cysteine [extracellular] + H+ [extracellular] <-> L-Cysteine [cytoplasm] + H+ [cytoplasm]

56. L-cysteine transport via proton symport (1427)
   L-Cysteine [extracellular] + H+ [extracellular] <-> L-Cysteine [cytoplasm] + H+ [cytoplasm]

57. L-cysteine transport via proton symport (1428)
   L-Cysteine [extracellular] + H+ [extracellular] <-> L-Cysteine [cytoplasm] + H+ [cytoplasm]

58. L-cysteine transport via proton symport (1429)
   L-Cysteine [extracellular] + H+ [extracellular] <-> L-Cysteine [cytoplasm] + H+ [cytoplasm]

59. L-cysteine transport via proton symport (1430)
   L-Cysteine [extracellular] + H+ [extracellular] <-> L-Cysteine [cytoplasm] + H+ [cytoplasm]

60. L-cysteine transport via proton symport (1431)
   L-Cysteine [extracellular] + H+ [extracellular] <-> L-Cysteine [cytoplasm] + H+ [cytoplasm]

61. cytidine transport in via proton symport (367)
   Cytidine [extracellular] + H+ [extracellular] <-> Cytidine [cytoplasm] + H+ [cytoplasm]
   Evidence: PMID 10827170

62. D-lactate transport via proton symport (372)
   H+ [extracellular] + D-Lactate [extracellular] <-> H+ [cytoplasm] + D-Lactate [cytoplasm]

63. deoxyadenosine transport in via proton symport (377)
   Deoxyadenosine [extracellular] + H+ [extracellular] <-> Deoxyadenosine [cytoplasm] + H+ [cytoplasm]

64. 7,8-Diaminononanoate transport via proton symport (379)
   7,8-Diaminononanoate [extracellular] + H+ [extracellular] <-> 7,8-Diaminononanoate [cytoplasm] + H+ [cytoplasm]

65. deoxycytidine transport in via proton symport (386)
   Deoxycytidine [extracellular] + H+ [extracellular] <-> Deoxycytidine [cytoplasm] + H+ [cytoplasm]

66. deoxyguanosine transport in via proton symport (396)
   Deoxyguanosine [extracellular] + H+ [extracellular] <-> Deoxyguanosine [cytoplasm] + H+ [cytoplasm]

67. deoxyinosine transport in via proton symport (416)
   Deoxyinosine [extracellular] + H+ [extracellular] <-> Deoxyinosine [cytoplasm] + H+ [cytoplasm]

68. dTTP uniport (436)
   dTTP [extracellular] <-> dTTP [cytoplasm]

69. deoxyuridine transport in via proton symport (440)
   Deoxyuridine [extracellular] + H+ [extracellular] <-> Deoxyuridine [cytoplasm] + H+ [cytoplasm]

70. episterol transport (457)
   episterol [extracellular] <-> episterol [cytoplasm]
   Evidence: PMID 12077145

71. episterol transport (1446)
   episterol [extracellular] <-> episterol [cytoplasm]
   Evidence: PMID 12077145

72. ergosterol transport (460)
   Ergosterol [extracellular] <-> Ergosterol [cytoplasm]
   Evidence: PMID 12077145

73. ergosterol transport (1447)
   Ergosterol [extracellular] <-> Ergosterol [cytoplasm]
   Evidence: PMID 12077145

74. ethanolamine transport via diffusion (extracellular) (464)
   Ethanolamine [extracellular] <-> Ethanolamine [cytoplasm]
   Evidence: PMID 15201274

75. ethanol transport (465)
   Ethanol [extracellular] <-> Ethanol [cytoplasm]

76. iron (II) transport (563)
   Fe2+ [extracellular] <-> Fe2+ [cytoplasm]
   Evidence: PMID 9115232

77. fecosterol transport (565)
   fecosterol [extracellular] <-> fecosterol [cytoplasm]
   Evidence: PMID 12077145

78. fecosterol transport (1478)
   fecosterol [extracellular] <-> fecosterol [cytoplasm]
   Evidence: PMID 12077145

79. formate transport via diffusion (574)
   Formate [extracellular] <-> Formate [cytoplasm]

80. D-fructose transport in via proton symport (583)
   D-Fructose [extracellular] + H+ [extracellular] <-> D-Fructose [cytoplasm] + H+ [cytoplasm]

81. D-fructose transport in via proton symport (1479)
   D-Fructose [extracellular] + H+ [extracellular] <-> D-Fructose [cytoplasm] + H+ [cytoplasm]

82. D-fructose transport in via proton symport (1480)
   D-Fructose [extracellular] + H+ [extracellular] <-> D-Fructose [cytoplasm] + H+ [cytoplasm]

83. D-fructose transport in via proton symport (1481)
   D-Fructose [extracellular] + H+ [extracellular] <-> D-Fructose [cytoplasm] + H+ [cytoplasm]

84. D-fructose transport in via proton symport (1482)
   D-Fructose [extracellular] + H+ [extracellular] <-> D-Fructose [cytoplasm] + H+ [cytoplasm]

85. D-fructose transport in via proton symport (1483)
   D-Fructose [extracellular] + H+ [extracellular] <-> D-Fructose [cytoplasm] + H+ [cytoplasm]

86. D-fructose transport in via proton symport (1484)
   D-Fructose [extracellular] + H+ [extracellular] <-> D-Fructose [cytoplasm] + H+ [cytoplasm]

87. D-fructose transport in via proton symport (1485)
   D-Fructose [extracellular] + H+ [extracellular] <-> D-Fructose [cytoplasm] + H+ [cytoplasm]

88. D-fructose transport in via proton symport (1486)
   D-Fructose [extracellular] + H+ [extracellular] <-> D-Fructose [cytoplasm] + H+ [cytoplasm]

89. D-fructose transport in via proton symport (1487)
   D-Fructose [extracellular] + H+ [extracellular] <-> D-Fructose [cytoplasm] + H+ [cytoplasm]

90. D-fructose transport in via proton symport (1488)
   D-Fructose [extracellular] + H+ [extracellular] <-> D-Fructose [cytoplasm] + H+ [cytoplasm]

91. D-fructose transport in via proton symport (1489)
   D-Fructose [extracellular] + H+ [extracellular] <-> D-Fructose [cytoplasm] + H+ [cytoplasm]

92. D-fructose transport in via proton symport (1490)
   D-Fructose [extracellular] + H+ [extracellular] <-> D-Fructose [cytoplasm] + H+ [cytoplasm]

93. D-fructose transport in via proton symport (1491)
   D-Fructose [extracellular] + H+ [extracellular] <-> D-Fructose [cytoplasm] + H+ [cytoplasm]

94. D-fructose transport in via proton symport (1492)
   D-Fructose [extracellular] + H+ [extracellular] <-> D-Fructose [cytoplasm] + H+ [cytoplasm]

95. fumarate transport via symport (592)
   Fumarate [extracellular] + H+ [extracellular] <-> Fumarate [cytoplasm] + H+ [cytoplasm]

96. glycero-3-phosphocholine transport (extracellular to cytosol) (594)
   sn-Glycero-3-phosphocholine [extracellular] <-> sn-Glycero-3-phosphocholine [cytoplasm]
   Evidence: PMID 15145930

97. glycero-3-phospho-1-inositol transport (extracellular to cytosol) (598)
   sn-Glycero-3-phospho-1-inositol [extracellular] <-> sn-Glycero-3-phospho-1-inositol [cytoplasm]
   Evidence: PMID 15145930

98. D-galactose transport in via proton symport (615)
   D-Galactose [extracellular] + H+ [extracellular] <-> D-Galactose [cytoplasm] + H+ [cytoplasm]

99. D-galactose transport in via proton symport (1496)
   D-Galactose [extracellular] + H+ [extracellular] <-> D-Galactose [cytoplasm] + H+ [cytoplasm]

100. D-galactose transport in via proton symport (1497)
   D-Galactose [extracellular] + H+ [extracellular] <-> D-Galactose [cytoplasm] + H+ [cytoplasm]

101. D-galactose transport in via proton symport (1498)
   D-Galactose [extracellular] + H+ [extracellular] <-> D-Galactose [cytoplasm] + H+ [cytoplasm]

102. D-galactose transport in via proton symport (1499)
   D-Galactose [extracellular] + H+ [extracellular] <-> D-Galactose [cytoplasm] + H+ [cytoplasm]

103. D-galactose transport in via proton symport (1500)
   D-Galactose [extracellular] + H+ [extracellular] <-> D-Galactose [cytoplasm] + H+ [cytoplasm]

104. D-glucosamine 6-phosphate uniport (616)
   D-Glucosamine 6-phosphate [extracellular] <-> D-Glucosamine 6-phosphate [cytoplasm]

105. Glycoaldehydye transport (620)
   Glycolaldehyde [extracellular] <-> Glycolaldehyde [cytoplasm]

106. glucose transport (uniport) (642)
   D-Glucose [extracellular] <-> D-Glucose [cytoplasm]

107. glucose transport (uniport) (1503)
   D-Glucose [extracellular] <-> D-Glucose [cytoplasm]

108. glucose transport (uniport) (1504)
   D-Glucose [extracellular] <-> D-Glucose [cytoplasm]

109. glucose transport (uniport) (1505)
   D-Glucose [extracellular] <-> D-Glucose [cytoplasm]

110. glucose transport (uniport) (1506)
   D-Glucose [extracellular] <-> D-Glucose [cytoplasm]

111. glucose transport (uniport) (1507)
   D-Glucose [extracellular] <-> D-Glucose [cytoplasm]

112. glucose transport (uniport) (1508)
   D-Glucose [extracellular] <-> D-Glucose [cytoplasm]

113. glucose transport (uniport) (1509)
   D-Glucose [extracellular] <-> D-Glucose [cytoplasm]

114. glucose transport (uniport) (1510)
   D-Glucose [extracellular] <-> D-Glucose [cytoplasm]

115. glucose transport (uniport) (1511)
   D-Glucose [extracellular] <-> D-Glucose [cytoplasm]

116. glucose transport (uniport) (1512)
   D-Glucose [extracellular] <-> D-Glucose [cytoplasm]

117. glucose transport (uniport) (1513)
   D-Glucose [extracellular] <-> D-Glucose [cytoplasm]

118. glucose transport (uniport) (1514)
   D-Glucose [extracellular] <-> D-Glucose [cytoplasm]

119. glucose transport (uniport) (1515)
   D-Glucose [extracellular] <-> D-Glucose [cytoplasm]

120. glucose transport (uniport) (1516)
   D-Glucose [extracellular] <-> D-Glucose [cytoplasm]

121. glucose transport (uniport) (1517)
   D-Glucose [extracellular] <-> D-Glucose [cytoplasm]

122. glucose transport (uniport) (1518)
   D-Glucose [extracellular] <-> D-Glucose [cytoplasm]

123. L-glutamine transport via proton symport (647)
   L-Glutamine [extracellular] + H+ [extracellular] <-> L-Glutamine [cytoplasm] + H+ [cytoplasm]

124. L-glutamine transport via proton symport (1519)
   L-Glutamine [extracellular] + H+ [extracellular] <-> L-Glutamine [cytoplasm] + H+ [cytoplasm]

125. L-glutamine transport via proton symport (1520)
   L-Glutamine [extracellular] + H+ [extracellular] <-> L-Glutamine [cytoplasm] + H+ [cytoplasm]

126. L-glutamine transport via proton symport (1521)
   L-Glutamine [extracellular] + H+ [extracellular] <-> L-Glutamine [cytoplasm] + H+ [cytoplasm]

127. L-glutamate transport via proton symport (663)
   L-Glutamate [extracellular] + H+ [extracellular] <-> L-Glutamate [cytoplasm] + H+ [cytoplasm]

128. L-glutamate transport via proton symport (1525)
   L-Glutamate [extracellular] + H+ [extracellular] <-> L-Glutamate [cytoplasm] + H+ [cytoplasm]

129. L-glutamate transport via proton symport (1526)
   L-Glutamate [extracellular] + H+ [extracellular] <-> L-Glutamate [cytoplasm] + H+ [cytoplasm]

130. L-glutamate transport via proton symport (1527)
   L-Glutamate [extracellular] + H+ [extracellular] <-> L-Glutamate [cytoplasm] + H+ [cytoplasm]

131. glyoxylate transport (667)
   Glyoxylate [cytoplasm] <-> Glyoxylate [extracellular]

132. glycine transport via proton symport (681)
   Glycine [extracellular] + H+ [extracellular] <-> Glycine [cytoplasm] + H+ [cytoplasm]

133. glycine transport via proton symport (1532)
   Glycine [extracellular] + H+ [extracellular] <-> Glycine [cytoplasm] + H+ [cytoplasm]

134. glycine transport via proton symport (1533)
   Glycine [extracellular] + H+ [extracellular] <-> Glycine [cytoplasm] + H+ [cytoplasm]

135. glycine transport via proton symport (1534)
   Glycine [extracellular] + H+ [extracellular] <-> Glycine [cytoplasm] + H+ [cytoplasm]

136. guanosine transport in via proton symport (688)
   Guanosine [extracellular] + H+ [extracellular] <-> Guanosine [cytoplasm] + H+ [cytoplasm]

137. oxidized glutathione uniport (691)
   Oxidized glutathione [extracellular] <-> Oxidized glutathione [cytoplasm]

138. glutathione transport (696)
   Reduced glutathione [extracellular] <-> Reduced glutathione [cytoplasm]
   Evidence: PMID 10788431

139. guanine transport via proton symport (705)
   Guanine [extracellular] + H+ [extracellular] <-> Guanine [cytoplasm] + H+ [cytoplasm]

140. guanine transport via proton symport (1543)
   Guanine [extracellular] + H+ [extracellular] <-> Guanine [cytoplasm] + H+ [cytoplasm]

141. guanine transport via proton symport (1544)
   Guanine [extracellular] + H+ [extracellular] <-> Guanine [cytoplasm] + H+ [cytoplasm]

142. guanine transport via proton symport (1545)
   Guanine [extracellular] + H+ [extracellular] <-> Guanine [cytoplasm] + H+ [cytoplasm]

143. H2O transport via diffusion (708)
   H2O [extracellular] <-> H2O [cytoplasm]
   Evidence: PMID 9765289

144. Hexadecanoate (n-C16:0) transport in via uniport (730)
   Hexadecanoate (n-C16:0) [extracellular] <-> Hexadecanoate (n-C16:0) [cytoplasm]

145. hexadecenoate (n-C16:1) transport in via uniport (731)
   Hexadecenoate (n-C16:1) [extracellular] <-> Hexadecenoate (n-C16:1) [cytoplasm]

146. L-histidine transport via proton symport (747)
   H+ [extracellular] + L-Histidine [extracellular] <-> H+ [cytoplasm] + L-Histidine [cytoplasm]

147. L-histidine transport via proton symport (1553)
   H+ [extracellular] + L-Histidine [extracellular] <-> H+ [cytoplasm] + L-Histidine [cytoplasm]

148. L-histidine transport via proton symport (1554)
   H+ [extracellular] + L-Histidine [extracellular] <-> H+ [cytoplasm] + L-Histidine [cytoplasm]

149. L-histidine transport via proton symport (1555)
   H+ [extracellular] + L-Histidine [extracellular] <-> H+ [cytoplasm] + L-Histidine [cytoplasm]

150. hypoxanthine transport via proton symport (766)
   H+ [extracellular] + Hypoxanthine [extracellular] <-> H+ [cytoplasm] + Hypoxanthine [cytoplasm]

151. Isoamyl acetate transport (extracellular) (769)
   isoamyl acetate [cytoplasm] <-> isoamyl acetate [extracellular]
   Evidence: PMID 10653746

152. isoamyl alcohol transport (extracellular) (770)
   Isoamyl alcohol [cytoplasm] <-> Isoamyl alcohol [extracellular]

153. Isobutyl acetate transport (extracellular) (772)
   isobutyl acetate [cytoplasm] <-> isobutyl acetate [extracellular]
   Evidence: PMID 10653746

154. isobutyl alcohol transport (extracellular) (773)
   isobutyl alcohol [cytoplasm] <-> isobutyl alcohol [extracellular]

155. Indoleacetaldehyde transport (extracellular) (780)
   Indole-3-acetaldehyde [cytoplasm] <-> Indole-3-acetaldehyde [extracellular]

156. L-isoleucine transport via proton symport (789)
   H+ [extracellular] + L-Isoleucine [extracellular] <-> H+ [cytoplasm] + L-Isoleucine [cytoplasm]

157. L-isoleucine transport via proton symport (1561)
   H+ [extracellular] + L-Isoleucine [extracellular] <-> H+ [cytoplasm] + L-Isoleucine [cytoplasm]

158. L-isoleucine transport via proton symport (1562)
   H+ [extracellular] + L-Isoleucine [extracellular] <-> H+ [cytoplasm] + L-Isoleucine [cytoplasm]

159. L-isoleucine transport via proton symport (1563)
   H+ [extracellular] + L-Isoleucine [extracellular] <-> H+ [cytoplasm] + L-Isoleucine [cytoplasm]